Tropane, piperidine and pyridine alkaloid biosynthesis (KEGG pathway; reactions matched in BKMS-react)

- no enzyme assigned; tropinesterase (EC 3.1.1.10): atropine + H2O = tropine + tropate
   note: enzyme not yet characterized; natural substrates
   ids: KEGG R03563,R03564; MetaCyc TROPINESTERASE-RXN; BRENDA BR15898,BS415950
- homospermidine synthase (EC 2.5.1.44): 2 putrescine = sym-homospermidine + NH3 + H+
   note: homospermidine synthase; natural substrates
   ids: KEGG R00018; MetaCyc 2.5.1.44-RXN; BRENDA BR29481
- putrescine N-methyltransferase (EC 2.1.1.53): S-adenosyl-L-methionine + putrescine = S-adenosyl-L-homocysteine + N-methylputrescine
   note: natural substrates
   ids: KEGG R01153; MetaCyc PUTRESCINE-N-METHYLTRANSFERASE-RXN; SABIO-RK 1394; BRENDA BR43902
- lysine 6-dehydrogenase (EC 1.4.1.18); no enzyme assigned: L-lysine + NAD+ + H2O = (S)-2-amino-6-oxohexanoate + NADH + H+ + NH3
   note: first step of two-step reaction (see R10054, R00446+R02317); natural substrates
   ids: KEGG R00446; MetaCyc RXN-8808; BRENDA BR36866,BS258926
- L-lysine oxidase (EC 1.4.3.14); L-amino-acid oxidase (EC 1.4.3.2) [Homo sapiens IL4I1; Mus musculus Il4i1; Bacillus subtilis subsp. subtilis str. 168 yobN]; L-arginine oxidase (EC 1.4.3.25) [Homo sapiens IL4I1; Mus musculus Il4i1]; lysine 2-monooxygenase (EC 1.13.12.2): L-lysine + O2 + H2O = 6-amino-2-oxohexanoate + NH3 + H2O2
   note: natural substrates
   ids: KEGG R00447; MetaCyc L-LYSINE-OXIDASE-RXN; SABIO-RK 887; BRENDA BR36876
- ornithine decarboxylase (EC 4.1.1.17) [Homo sapiens ODC1; Mus musculus Odc1; Saccharomyces cerevisiae S288C SPE1; Escherichia coli K-12 speC, speF]; lysine decarboxylase (EC 4.1.1.18) [Escherichia coli K-12 ldcC, cadA]; arginine decarboxylase (EC 4.1.1.19) [Escherichia coli K-12 adiA, speA; Arabidopsis thaliana ADC1, ADC2; Bacillus subtilis subsp. subtilis str. 168 speA]; adenosylmethionine decarboxylase (EC 4.1.1.50) [Homo sapiens AMD1; Mus musculus Amd1, Amd2; Saccharomyces cerevisiae S288C SPE2; Escherichia coli K-12 speD; Arabidopsis thaliana SAMDC1, SAMDC2, SAMDC3, SAMDC4; Bacillus subtilis subsp. subtilis str. 168 speH]; diaminobutyrate decarboxylase (EC 4.1.1.86); lysine/ornithine carboxy-lyase (EC 4.1.1.B12): L-lysine = cadaverine + CO2
   note: natural substrates
   ids: KEGG R00462; MetaCyc LYSDECARBOX-RXN; SABIO-RK 899; BRENDA BR6435
- hyoscyamine (6S)-dioxygenase (EC 1.14.11.11); 6beta-hydroxyhyoscyamine epoxidase (EC 1.14.20.13): (6S)-6beta-hydroxyhyoscyamine + 2-oxoglutarate + O2 = scopolamine + succinate + CO2 + H2O
   note: natural substrates
   ids: KEGG R03737; MetaCyc 6-BETA-HYDROXYHYOSCYAMINE-EPOXIDASE-RXN; SABIO-RK 3497; BRENDA BR40455
- hyoscyamine (6S)-dioxygenase (EC 1.14.11.11): L-hyoscyamine + 2-oxoglutarate + O2 = (6S)-hydroxyhyoscyamine + succinate + CO2
   note: natural substrates
   ids: KEGG R03812; MetaCyc HYOSCYAMINE-6-DIOXYGENASE-RXN; SABIO-RK 8992; BRENDA BR40457
- aspartate transaminase (EC 2.6.1.1) [Homo sapiens GOT1L1, GOT1, GOT2; Mus musculus Got1l1, Got1, Got2; Saccharomyces cerevisiae S288C AAT2, AAT1; Escherichia coli K-12 aspC; Arabidopsis thaliana ASP1, ASP2, ASP3, ASP4, ASP5, PAT; Bacillus subtilis subsp. subtilis str. 168 aspB, yhdR]; diiodotyrosine transaminase (EC 2.6.1.24); tryptophan transaminase (EC 2.6.1.27) [Arabidopsis thaliana ISS1, TAA1, TAR1, TAR2]; 2-aminoadipate transaminase (EC 2.6.1.39) [Homo sapiens AADAT; Mus musculus Aadat; Saccharomyces cerevisiae S288C ARO8]; branched-chain-amino-acid transaminase (EC 2.6.1.42) [Homo sapiens BCAT1, BCAT2; Mus musculus Bcat1, Bcat2; Saccharomyces cerevisiae S288C BAT1, BAT2; Escherichia coli K-12 ilvE; Arabidopsis thaliana BCAT1, BCAT2, BCAT3, BCAT5, BCAT6; Bacillus subtilis subsp. subtilis str. 168 ilvE, ilvK]; tyrosine transaminase (EC 2.6.1.5) [Homo sapiens TAT; Mus musculus Tat; Arabidopsis thaliana ISS1, TAT]; aromatic-amino-acid transaminase (EC 2.6.1.57) [Saccharomyces cerevisiae S288C ARO8, ARO9; Escherichia coli K-12 tyrB]; aromatic-amino-acid-glyoxylate transaminase (EC 2.6.1.60); glutamine-phenylpyruvate transaminase (EC 2.6.1.64) [Homo sapiens KYAT1; Mus musculus Kyat1]; kynurenine-oxoglutarate transaminase (EC 2.6.1.7) [Homo sapiens AADAT, GOT2, KYAT1, KYAT3; Mus musculus Aadat, Got2, Kyat1, Kyat3; Saccharomyces cerevisiae S288C ARO9, BNA3]; aspartate-phenylpyruvate transaminase (EC 2.6.1.70); glutamate-prephenate aminotransferase (EC 2.6.1.79) [Arabidopsis thaliana PAT]; histidinol-phosphate transaminase (EC 2.6.1.9) [Saccharomyces cerevisiae S288C HIS5; Escherichia coli K-12 hisC; Arabidopsis thaliana HISN6A, HISN6B; Bacillus subtilis subsp. subtilis str. 168 hisC]; 2-aminobutyrate-2-oxoglutarate transaminase (EC 2.6.1.B23): L-phenylalanine + 2-oxoglutarate = phenylpyruvate + L-glutamate
   note: Evidence suggests that in mammals mitochondrial aspartate aminotransferase (EC 2.6.1.1) catalyzes this reaction in the degradation of |FRAME: PHE| |CITS: [4623131] [16640556] [17442055]|.; natural substrates
   ids: KEGG R00694; MetaCyc RXN-10814; SABIO-RK 1074; BRENDA BS353519
- nicotinate N-methyltransferase (EC 2.1.1.7) [Arabidopsis thaliana NANMT1]: S-adenosyl-L-methionine + nicotinate = S-adenosyl-L-homocysteine + N-methylnicotinate
   note: natural substrates
   ids: KEGG R01721; MetaCyc NICOTINATE-N-METHYLTRANSFERASE-RXN; BRENDA BR40553
- piperidine N-piperoyltransferase (EC 2.3.1.145): (E,E)-piperoyl-CoA + piperidine = CoA + N-[(E,E)-piperoyl]-piperidine
   note: natural substrates
   ids: KEGG R03994; MetaCyc PIPERIDINE-N-PIPEROYLTRANSFERASE-RXN; BRENDA BR44006
- 13-hydroxylupanine O-tigloyltransferase (EC 2.3.1.93): (E)-2-methylcrotonoyl-CoA + 13-hydroxylupanine = CoA + 13-[(E)-2-methylcrotonoyl]oxylupanine
   note: natural substrates
   ids: KEGG R04205; MetaCyc RXN-8694; BRENDA BR44096
- alanine-oxo-acid transaminase (EC 2.6.1.12); glutamine-pyruvate transaminase (EC 2.6.1.15); alanine-glyoxylate transaminase (EC 2.6.1.44) [Homo sapiens AGXT, AGXT2; Mus musculus Agxt, Agxt2; Saccharomyces cerevisiae S288C AGX1; Arabidopsis thaliana AGT2, AGT3, At3g08860, GGAT1, GGAT2, AGT1]; serine-pyruvate transaminase (EC 2.6.1.51) [Homo sapiens AGXT; Mus musculus Agxt; Arabidopsis thaliana AGT1]; aromatic-amino-acid transaminase (EC 2.6.1.57) [Saccharomyces cerevisiae S288C ARO8, ARO9; Escherichia coli K-12 tyrB]; phenylalanine(histidine) transaminase (EC 2.6.1.58); glutamine-phenylpyruvate transaminase (EC 2.6.1.64) [Homo sapiens KYAT1; Mus musculus Kyat1]: L-phenylalanine + pyruvate = phenylpyruvate + L-alanine
   note: natural substrates
   ids: KEGG R00692; MetaCyc 2.6.1.58-RXN; SABIO-RK 1072; BRENDA BR47420
- no enzyme assigned: L-Phenylalanine <=> Tropate
   note: enzyme not yet characterized; natural substrates
   ids: KEGG R06744
- no enzyme assigned: 3 Cadaverine + 4 Pyruvate <=> 17-Oxosparteine + 4 L-Alanine + 3 H2O
   note: enzyme not yet characterized   17-oxosparteine synthase; This reaction has been modified from the original literature in order to be balanced |CITS: [16662483]|.; natural substrates
   ids: KEGG R09048; MetaCyc RXN-8688
- 3-(aryl)acryloyl-CoA:(R)-3-(aryl)lactate CoA-transferase (EC 2.8.3.17): (E)-cinnamoyl-CoA + (R)-(phenyl)lactate = (E)-cinnamate + (R)-(phenyl)lactoyl-CoA
   note: natural substrates
   ids: KEGG R07796; MetaCyc 2.8.3.17-RXN; BRENDA BR47452
-  (EC 43380); aromatic 2-oxoacid reductase (EC 1.1.1.110); hydroxyphenylpyruvate reductase (EC 1.1.1.237) [Escherichia coli K-12 hcxB]; glyoxylate reductase (EC 1.1.1.26) [Saccharomyces cerevisiae S288C GOR1]; L-lactate dehydrogenase (EC 1.1.1.27) [Homo sapiens LDHAL6A, LDHAL6B, LDHA, LDHB, LDHC; Mus musculus Ldha, Ldhb, Ldhc; Bacillus subtilis subsp. subtilis str. 168 ldh]; D-2-hydroxyacid dehydrogenase (NADP+) (EC 1.1.1.272); D-lactate dehydrogenase (EC 1.1.1.28) [Escherichia coli K-12 ldhA]; L-2-hydroxycarboxylate dehydrogenase (NAD+) (EC 1.1.1.337); D-2-hydroxyacid dehydrogenase (NAD+) (EC 1.1.1.345); malate dehydrogenase (EC 1.1.1.37) [Homo sapiens MDH1, MDH2, PHGDH; Mus musculus Mdh1, Mdh2; Saccharomyces cerevisiae S288C MDH2, MDH1, MDH3; Escherichia coli K-12 mdh; Arabidopsis thaliana MDH1, MDH2, MDH3, At1g53240, At3g15020, At3g47520, PMDH1, PMDH2; Bacillus subtilis subsp. subtilis str. 168 mdh]; glyoxylate reductase (NADP+) (EC 1.1.1.79) [Homo sapiens GRHPR; Mus musculus Grhpr; Saccharomyces cerevisiae S288C GOR1; Escherichia coli K-12 ghrA, ghrB; Arabidopsis thaliana GLYR1, GLYR2, HPR2, HPR3]; diiodophenylpyruvate reductase (EC 1.1.1.96): (R)-3-(phenyl)lactate + NAD+ = 3-phenylpyruvate + NADH + H+
   note: NADP+ (see R01371); natural substrates
   ids: KEGG R01370; MetaCyc RXN-10816; SABIO-RK 1572,9871; BRENDA BR52504,BS186998
- putrescine oxidase (EC 1.4.3.10); protein-lysine 6-oxidase (EC 1.4.3.13) [Homo sapiens LOXL1, LOXL2, LOXL3, LOXL4, LOX; Mus musculus Loxl1, Loxl2, Loxl3, Loxl4, Lox]; primary-amine oxidase (EC 1.4.3.21) [Homo sapiens AOC2, AOC3, MAOA, MAOB; Mus musculus Aoc2, Aoc3, Maoa, Maob; Escherichia coli K-12 tynA; Arabidopsis thaliana At1g31672, AO1, CuAOalpha2, CuAOalpha3, CuAOgamma1, CuAOgamma2, CuAOzeta]; diamine oxidase (EC 1.4.3.22) [Homo sapiens AOC1; Mus musculus Aoc1]: 1,5-diaminopentane + H2O + O2 = 5-aminopentanal + NH3 + H2O2
   note: natural substrates
   ids: KEGG R06740; MetaCyc RXN-11784; SABIO-RK 6315; BRENDA BS259111
- L-aminoadipate-semialdehyde dehydrogenase (EC 1.2.1.31) [Homo sapiens ALDH7A1; Mus musculus Aldh7a1; Saccharomyces cerevisiae S288C LYS2]; lysine 6-dehydrogenase (EC 1.4.1.18);  (EC SPONTANEOUS): (S)-2-aminoadipate 6-semialdehyde = (S)-2,3,4,5-tetrahydropiperidine-2-carboxylate + H2O
   note: spontaneous   the second step of two-step reaction (see R10054, R00446+R02317)   the first step of two-step reaction (see R03102, R02317+R11231 / R03103, R02317+R11232); natural substrates
   ids: KEGG R02317; MetaCyc RXN-8173; BRENDA BS413149
- tropine acyltransferase (EC 2.3.1.185); pseudotropine acyltransferase (EC 2.3.1.186): acetyl-CoA + tropine = CoA + O-acetyltropine
   note: tropine: acyl-CoA acyl transferase; natural substrates
   ids: KEGG R06735; BRENDA BS391138
- pseudotropine acyltransferase (EC 2.3.1.186): Acetyl-CoA + Pseudotropine <=> CoA + Acetylpseudotropine
   note: natural substrates
   ids: KEGG R06736
- no enzyme assigned: Pseudotropine <=> Calystegin A3
   note: multi-step reaction; natural substrates, multi-step reaction
   ids: KEGG R06737; MetaCyc RXN-8258
- no enzyme assigned;  (EC 2.3.1): Ecgonine methyl ester + Benzoyl-CoA <=> Cocaine + CoA
   note: natural substrates
   ids: KEGG R08430; MetaCyc RXN-9201
- no enzyme assigned: Piperideine + trans-Cinnamate + Benzoyl-CoA <=> Lobelanine + CoA
   note: multi-step reaction; natural substrates, multi-step reaction
   ids: KEGG R08423
- no enzyme assigned: Nicotine + CO2 + H+ <=> 1-Methylpyrrolinium + Nicotinate
   note: nicotine synthase   multi-step reaction   incomplete reaction (requiring NADPH [CPD:C00005] and oxygen [CPD:C00007]); natural substrates, multi-step reaction
   ids: KEGG R02861
- no enzyme assigned: Nicotine <=> Nornicotine
   note: nicotine N-demethylase; natural substrates
   ids: KEGG R06738
- primary-amine oxidase (EC 1.4.3.21) [Homo sapiens AOC2, AOC3, MAOA, MAOB; Mus musculus Aoc2, Aoc3, Maoa, Maob; Escherichia coli K-12 tynA; Arabidopsis thaliana At1g31672, AO1, CuAOalpha2, CuAOalpha3, CuAOgamma1, CuAOgamma2, CuAOzeta]: N-Methylputrescine + Oxygen + H+ <=> 1-Methylpyrrolinium + Hydrogen peroxide + Ammonia
   note: two-step reaction (see R05334 + R05335)   see 1.4.3.10; natural substrates
   ids: KEGG R04027
- no enzyme assigned: Anabasine + CO2 <=> Piperideine + Nicotinate
   note: enzyme not yet characterized; natural substrates
   ids: KEGG R05128
- no enzyme assigned: Anabasine <=> Anatalline
   note: enzyme not yet characterized; natural substrates
   ids: KEGG R06743
- no enzyme assigned: Piperideine + Acetoacetyl-CoA + H2O <=> Pelletierine + CoA + CO2
   note: enzyme not yet characterized; natural substrates
   ids: KEGG R05129
- no enzyme assigned: Retronecine + 2 L-Isoleucine <=> Senecionine
   note: enzyme not yet characterized; natural substrates
   ids: KEGG R06726
- no enzyme assigned: 4-(1-Methyl-2-pyrrolidinyl)-3-oxobutanoate <=> Hygrine
   note: Decarboxylation   enzyme not yet characterized; natural substrates
   ids: KEGG R06732
- no enzyme assigned: 4-(1-Methyl-2-pyrrolidinyl)-3-oxobutanoate <=> Tropinone
   note: tropinone synthase   incomplete reaction; natural substrates
   ids: KEGG R06733
- no enzyme assigned: (S)-2,3,4,5-Tetrahydropyridine-2-carboxylate <=> L-Pipecolate
   note: unclear reaction   incomplete reaction; natural substrates
   ids: KEGG R08414
- no enzyme assigned: Piperideine + trans-Cinnamate <=> (-)-Sedamine
   note: multi-step reaction   incomplete reaction; natural substrates, multi-step reaction
   ids: KEGG R08422
-  (EC 2.3.1): Tropine + Phenyllactylglucose <=> Littorine + D-Glucose
   note: littorine synthase   serine carboxypeptidase-like acyltransferase; natural substrates
   ids: KEGG R08432
- no enzyme assigned: Hyoscyamine aldehyde <=> L-Hyoscyamine
   note: unclear reaction   hyoscyamine dehydrogenase; natural substrates
   ids: KEGG R08434
- tropinone reductase I (EC 1.1.1.206); tropinone reductase II (EC 1.1.1.236); methylecgonone reductase (EC 1.1.1.334): tropine + NADP+ = tropinone + NADPH + H+
   note: pseudotropine forming tropinone reductase; natural substrates
   ids: KEGG R02832,R06734; MetaCyc TROPINE-DEHYDROGENASE-RXN,TROPINONE-REDUCTASE-RXN; SABIO-RK 2698,2773; BRENDA BR33667,BR33679,BS230684,BS230695
- no enzyme assigned: sym-Homospermidine <=> Trachelanthamidine
   note: enzyme not yet characterized; natural substrates
   ids: KEGG R06724
-  (EC SPONTANEOUS): 6-Amino-2-oxohexanoate <=> Delta1-Piperideine-2-carboxylate + H2O
   note: non-enzymatic; natural substrates
   ids: KEGG R04175; MetaCyc RXN-8172
- no enzyme assigned: Cadaverine <=> Lupinine
   note: multi-step reaction   incomplete reaction; natural substrates, multi-step reaction
   ids: KEGG R08418
- no enzyme assigned: Cadaverine <=> (-)-Sparteine
   note: multi-step reaction   incomplete reaction; natural substrates, multi-step reaction
   ids: KEGG R08419
- aromatic 2-oxoacid reductase (EC 1.1.1.110); hydroxyphenylpyruvate reductase (EC 1.1.1.237) [Escherichia coli K-12 hcxB]; D-lactate dehydrogenase (EC 1.1.1.28) [Escherichia coli K-12 ldhA]; glyoxylate reductase (NADP+) (EC 1.1.1.79) [Homo sapiens GRHPR; Mus musculus Grhpr; Saccharomyces cerevisiae S288C GOR1; Escherichia coli K-12 ghrA, ghrB; Arabidopsis thaliana GLYR1, GLYR2, HPR2, HPR3]; hydroxypyruvate reductase (EC 1.1.1.81) [Homo sapiens GRHPR; Mus musculus Grhpr; Saccharomyces cerevisiae S288C GOR1; Escherichia coli K-12 ghrA, ghrB; Arabidopsis thaliana HPR2, HPR3]: phenylpyruvate + NADPH = D-phenyllactate + NADP+
   note: NAD+ (see R01370); natural substrates
   ids: KEGG R01371; SABIO-RK 1573; BRENDA BS187840,BS188652
- no enzyme assigned: 17-Oxosparteine <=> Lupanine
   note: enzyme not yet characterized; natural substrates
   ids: KEGG R09049; MetaCyc RXN-8692
- no enzyme assigned: 5-Aminopentanal <=> Piperideine
   note: enzyme not yet characterized; natural substrates
   ids: KEGG R06741
- carboxylesterase (EC 3.1.1.1) [Homo sapiens CES1, CES2, CES3, CES5A, OVCA2; Mus musculus Ces1c, Ces1d, Ces1e, Ces1f, Ces1, Ces3a, Ces3b, Ces5a, Ovca2; Escherichia coli K-12 frsA; Arabidopsis thaliana CXE11, CXE12, CXE13, CXE16, CXE17, CXE18, CXE1, CXE20, CXE2, CXE3, CXE4, CXE5; Bacillus subtilis subsp. subtilis str. 168 est, nap, ybfK]; cholinesterase (EC 3.1.1.8) [Homo sapiens BCHE; Mus musculus Bche]; cocaine esterase (EC 3.1.1.84) [Homo sapiens CES2]: cocaine + H2O = ecgonine methyl ester + benzoate
   note: cocaine esterase; natural substrates
   ids: KEGG R06728; MetaCyc RXN-11192; BRENDA BR49194,BS402273
- no enzyme assigned: Lobelanine <=> Lobeline
   note: oxidoreduction   incomplete reaction; natural substrates
   ids: KEGG R08424
- no enzyme assigned: 1-Methylpyrrolinium <=> Cuscohygrine
   note: multi-step reaction   incomplete reaction; natural substrates, multi-step reaction
   ids: KEGG R08427
- no enzyme assigned: 1-Methylpyrrolinium <=> Ecgonine methyl ester
   note: multi-step reaction; natural substrates, multi-step reaction
   ids: KEGG R08429
- no enzyme assigned: Nicotinate + 3,6-Dihydropyridine <=> Anatabine + CO2
   note: enzyme not yet characterized; natural substrates
   ids: KEGG R06779
- no enzyme assigned: Nicotinate <=> 3,6-Dihydronicotinic acid
   note: oxidoreduction   incomplete reaction; natural substrates
   ids: KEGG R08426
- no enzyme assigned: Piperideine + Pelletierine <=> L-(+)-Anaferine
   note: enzyme not yet characterized; natural substrates
   ids: KEGG R05130
- no enzyme assigned: Piperideine <=> Piperidine
   note: natural substrates
   ids: KEGG R09052
- no enzyme assigned: Pelletierine <=> N-Methylpelletierine
   note: incomplete reaction   enzyme not yet characterized; natural substrates
   ids: KEGG R05131
- senecionine N-oxygenase (EC 1.14.13.101): senecionine + NADPH + H+ + O2 = senecionine N-oxide + NADP+ + H2O
   note: natural substrates
   ids: KEGG R07373; MetaCyc 1.14.13.101-RXN; BRENDA BR48483
- 1-piperideine-2-carboxylate/1-pyrroline-2-carboxylate reductase [NAD(P)H] (EC 1.5.1.1) [Homo sapiens CRYM; Mus musculus Crym; Arabidopsis thaliana SARD4]; 1-piperideine-2-carboxylate/1-pyrroline-2-carboxylate reductase (NADPH) (EC 1.5.1.21); thiomorpholine-carboxylate dehydrogenase (EC 1.5.1.25) [Homo sapiens CRYM; Mus musculus Crym]; 1-pyrroline-2-carboxylate reductase [NAD(P)H] (EC 1.5.1.49): L-pipecolate + NADP+ = 1-piperideine-2-carboxylate + NADPH + H+
   note: NADH (see R02201); natural substrates
   ids: KEGG R02203; MetaCyc RXN-19250,RXN-8166; SABIO-RK 2175; BRENDA BR36897
-  (EC 1.5.1); 1-piperideine-2-carboxylate/1-pyrroline-2-carboxylate reductase [NAD(P)H] (EC 1.5.1.1) [Homo sapiens CRYM; Mus musculus Crym; Arabidopsis thaliana SARD4]; 1-piperideine-2-carboxylate/1-pyrroline-2-carboxylate reductase (NADPH) (EC 1.5.1.21); 1-pyrroline-2-carboxylate reductase [NAD(P)H] (EC 1.5.1.49); DELTA1-piperideine-2-carboxylate/DELTA1-pyrroline-2-carboxylate reductase (NADH) (EC 1.5.1.B5): L-pipecolate + NAD+ = DELTA1-piperideine-2-carboxylate + NADH + H+
   note: NADPH (see R02203); natural substrates
   ids: KEGG R02201; MetaCyc RXN-14210,RXN-8166_WOP; SABIO-RK 2174; BRENDA BR51216
- no enzyme assigned: L-Pipecolate <=> 1-Indolizidinone
   note: multi-step reaction   incomplete reaction; natural substrates, multi-step reaction
   ids: KEGG R08415
- no enzyme assigned: Trachelanthamidine <=> Retronecine
   note: enzyme not yet characterized; natural substrates
   ids: KEGG R06725
- no enzyme assigned: (-)-Sparteine <=> Cytisine
   note: natural substrates
   ids: KEGG R08420
- no enzyme assigned: Lupanine <=> 13-Hydroxylupanine
   note: enzyme not yet characterized; natural substrates
   ids: KEGG R09050; MetaCyc RXN-8693
-  (EC 3.1.1): Ecgonine methyl ester + H2O <=> Ecgonine + Methanol
   note: ecgonine methyl esterase; natural substrates
   ids: KEGG R06729
- no enzyme assigned: 3,6-Dihydronicotinic acid <=> 3,6-Dihydropyridine
   note: enzyme not yet characterized; natural substrates
   ids: KEGG R09051
- no enzyme assigned: N-Methylpelletierine <=> Pseudopelletierine
   note: oxidoreduction   incomplete reaction; natural substrates
   ids: KEGG R08425
- no enzyme assigned: 1-Indolizidinone <=> Swainsonine
   note: multi-step reaction   incomplete reaction; natural substrates, multi-step reaction
   ids: KEGG R08416
- no enzyme assigned: 1-Indolizidinone <=> Slaframine
   note: multi-step reaction   incomplete reaction; natural substrates, multi-step reaction
   ids: KEGG R08417
-  (EC 5.1): Ecgonine <=> Pseudoecgonine
   note: ecgonine epimerase; natural substrates
   ids: KEGG R06730
-  (EC 6.2.1): Pseudoecgonine + ATP + CoA <=> Pseudoecgonyl-CoA + AMP
   note: pseudoecgonyl-CoA synthase; natural substrates
   ids: KEGG R06731
Gene names in square brackets are Swiss-Prot proteins with that EC number.